Riboflavin biosynthesis in Bacillus licheniformis (strain ATCC 14580 / DSM 13 / JCM 2505 / CCUG 7422 / NBRC 12200 / NCIMB 9375 / NCTC 10341 / NRRL NRS-1264 / Gibson 46)

Class: Cofactor biosynthesis

Sub-pathway: riboflavin from 2-hydroxy-3-oxobutyl phosphate and 5-amino-6-(D-ribitylamino)uracil
Step 1 of 2: 6,7-dimethyl-8-ribityllumazine synthase, gene ribH (BLi02472), UniProt Q65HW7, EC 2.5.1.78
  (2S)-2-hydroxy-3-oxobutyl phosphate + 5-amino-6-(D-ribitylamino)uracil = 6,7-dimethyl-8-(1-D-ribityl)lumazine + phosphate + 2 H2O + H(+) [RHEA:26152]
  Function: Catalyzes the formation of 6,7-dimethyl-8-ribityllumazine by condensation of 5-amino-6-(D-ribitylamino)uracil with 3,4-dihydroxy-2-butanone 4-phosphate. This is the penultimate step in the biosynthesis of riboflavin.
  Evidence for the pathway: by sequence model
